BBS12 (Homo sapiens): relations recorded in Comparative Toxicogenomics Database
Pathway Commons computed the links between genes from records about chemicals. Many just mean that two genes share a chemical or a treatment in the cited papers.

BBS12 has its expression controlled by PPARA [PMID 19710929].
BBS12 is affected by 2,2',5,5'-tetrachlorobiphenyl [PMID 36804509]; 2,3,7,8-tetrachlorodibenzodioxine [PMID 19465110, 21632981]; 4,4'-sulfonyldiphenol [PMID 31601247]; Copper [PMID 20971185]; N(alpha)-methyl-L-tryptophan [PMID 31054353]; aflatoxin B1 [PMID 27153756]; avobenzone [PMID 31016361]; cisplatin [PMID 27392435]; copper(II) sulfate [PMID 19549813]; cyclosporin A [PMID 25562108, 27989131]; dicrotophos [PMID 28302478]; ethyl methanesulfonate [PMID 23649840]; formaldehyde [PMID 20655997, 23649840]; fulvestrant [PMID 31601247]; gold molecular entity [PMID 34973136]; iron dichloride [PMID 35984750]; methyl methanesulfonate [PMID 23649840, 26011545]; methylmercury chloride [PMID 28001369]; ozone [PMID 35430440]; pirinixic acid [PMID 19710929]; quercetin [PMID 21632981]; sodium arsenite [PMID 28589171, 34032870]; sunitinib [PMID 31533062]; trichostatin A [PMID 28542535]; urethane [PMID 28818685].
BBS12 is affected by valproic acid [PMID 29154799].